Interferon lambda pathway
COVID-19 Disease Map. Organism: Homo sapiens.

Authors: Marius Rameil, University of Bonn, Bonn, Germany Vanessa Nakonecnij, University of Bonn, Bonn, Germany Marta Conti, University of Bonn, Bonn, Germany

Reactions and influences:
- RIG-I:ds RNA (RIGI:ds RNA) [mitochondrion] => RIG-I:ds RNA (ds RNA:RIGI {ubiquitinated}) [mitochondrion] (catalysed by Riplet:TRIM25 (TRIM25:RNF135) [innate immune cell]; PMID 22390971)
- RIG-I:ds RNA (ds RNA:RIGI {ubiquitinated}) [mitochondrion] + MAVS [mitochondrion] => RIG-I:mt MAVS (ds RNA:MAVS:RIGI {ubiquitinated}) [mitochondrion] (association; PMID 25045870)
- RIG-I:ds RNA (ds RNA:RIGI {ubiquitinated}) [mitochondrion] => RIG-I:ds RNA (RIGI:ds RNA) [mitochondrion] (catalysed by PLPro (SARS) [innate immune cell]; PMID 25554382)
- RIG-I:mt MAVS (ds RNA:MAVS:RIGI {ubiquitinated}) [mitochondrion] + IKK:TBK1 (TBK1 {phosphorylated}:IKKs {phosphorylated}) [mitochondrion] => RIG-I:MAVS (MAVS {phosphorylated}:IKKs:TBK1 {phosphorylated}:RIGI {ubiquitinated}:ds RNA) [mitochondrion] (association; PMID 25636800)
- IRF3 [mitochondrion] => IRF3 {phosphorylated} [mitochondrion] (stimulated by RIG-I:MAVS (MAVS {phosphorylated}:IKKs:TBK1 {phosphorylated}:RIGI {ubiquitinated}:ds RNA) [mitochondrion]; PMID 25636800)
- IRF3 {phosphorylated} [mitochondrion] => IRF3 {phosphorylated} [mitochondrion] (transport; PMID 25636800)
- IRF3 {phosphorylated} [mitochondrion] => IRF3 {phosphorylated} [nucleus] (transport; PMID 25636800)
- p38 (MAPK11:MAPK12:MAPK13:MAPK14):NFkB (NFKB2:NFKB1) [nucleus] + IRF3 {phosphorylated} [nucleus] => IRF3 {phosphorylated}:NFkB (NFKB2:NFKB1):p38 (MAPK11:MAPK12:MAPK13:MAPK14) [nucleus] (association; catalysed by IRF3 {phosphorylated} [nucleus]; PMID 25045870)
- IFNs lambda gene [nucleus] => IFNs lambda mRNA [nucleus] (transcription; stimulated by IRF3 {phosphorylated}:NFkB (NFKB2:NFKB1):p38 (MAPK11:MAPK12:MAPK13:MAPK14) [nucleus], IRF1 {phosphorylated} [nucleus])
- IFNs lambda mRNA [nucleus] => IFNs lambda mRNA [innate immune cell] (transport)
- IFNs lambda mRNA [innate immune cell] => IFNs lambda [innate immune cell] (translation)
- IFNs lambda [innate immune cell] => IFN lambda (IFNL1:IFNL2:IFNL3:IFNL4) [extracellular region] (transport)
- receptor complex (TYK2:JAK1:IFNLR1) [epithelial cell] + IFN lambda (IFNL1:IFNL2:IFNL3:IFNL4) [extracellular region] => receptor complex (IFNLR1:JAK1 {phosphorylated}:TYK2 {phosphorylated}:IFN lambda (IFNL1:IFNL2:IFNL3:IFNL4)) [epithelial cell] (stimulated by IFN lambda (IFNL1:IFNL2:IFNL3:IFNL4) [extracellular region])
- receptor complex (IFNLR1:JAK1 {phosphorylated}:TYK2 {phosphorylated}:IFN lambda (IFNL1:IFNL2:IFNL3:IFNL4)) [epithelial cell] + SOCS1 [epithelial cell] => receptor complex (IFNLR1:JAK1 {phosphorylated}:TYK2 {phosphorylated}:SOCS1:IFN lambda (IFNL1:IFNL2:IFNL3:IFNL4)) [epithelial cell] (association)
- receptor complex (IFNLR1:JAK1 {phosphorylated}:TYK2 {phosphorylated}:IFN lambda (IFNL1:IFNL2:IFNL3:IFNL4)) [epithelial cell] => receptor complex (TYK2:JAK1:IFNLR1) [epithelial cell] + IFN lambda (IFNL1:IFNL2:IFNL3:IFNL4) [extracellular region]
- receptor complex (IFNLR1:JAK1 {phosphorylated}:TYK2 {phosphorylated}:IFN lambda (IFNL1:IFNL2:IFNL3:IFNL4)) [epithelial cell] + SOCS3 [epithelial cell] => receptor complex (IFNLR1:JAK1 {phosphorylated}:TYK2 {phosphorylated}:SOCS3:IFN lambda (IFNL1:IFNL2:IFNL3:IFNL4)) [epithelial cell]
- receptor complex (IFNLR1:JAK1 {phosphorylated}:TYK2 {phosphorylated}:SOCS1:IFN lambda (IFNL1:IFNL2:IFNL3:IFNL4)) [epithelial cell] => (degraded) (requires SOCS1 [epithelial cell])
- receptor complex (IFNLR1:JAK1 {phosphorylated}:TYK2 {phosphorylated}:SOCS3:IFN lambda (IFNL1:IFNL2:IFNL3:IFNL4)) [epithelial cell] => (degraded) (requires SOCS3 [epithelial cell])
- RNA [innate immune cell] => ds RNA [innate immune cell]
- RIGI [mitochondrion] => RIG-I:ds RNA (RIGI:ds RNA) [mitochondrion] (requires ds RNA [innate immune cell]; inhibited by RIG-I:M (M:RIGI) [mitochondrion]; PMID 25045870)
- ds RNA [innate immune cell] => ds RNA vesicle [innate immune cell]
- RIG-I:MAVS (RIGI:MAVS) [peroxisome] => RIG-I:MAVS (RIGI:ds RNA:MAVS) [peroxisome] (requires ds RNA [innate immune cell]; PMID 25636800)
- ds RNA vesicle [innate immune cell] => ds RNA [innate immune cell]
- IRF1 [peroxisome] => IRF1 {phosphorylated} [peroxisome] (catalysed by RIG-I:MAVS (RIGI:ds RNA:MAVS) [peroxisome]; PMID 25045870)
- IRF1 {phosphorylated} [peroxisome] => IRF1 {phosphorylated} [innate immune cell] (transport)
- IRF1 {phosphorylated} [innate immune cell] => IRF1 {phosphorylated} [nucleus] (transport)
- viral RNA [innate immune cell] => (degraded) (catalysed by IFIH1 [innate immune cell])
- IFIH1 [innate immune cell] inhibits viral replication [innate immune cell]
- viral RNA [innate immune cell] => viral RNA+N-methyl-Guanine [innate immune cell] (catalysed by Nsp14 [innate immune cell])
- viral RNA+N-methyl-Guanine [innate immune cell] => 5'cap-viral-RNA [innate immune cell] (catalysed by Nsp16 [innate immune cell])
- 5'cap-viral-RNA [innate immune cell] stimulates viral replication [innate immune cell]
- M [innate immune cell] + RIGI [mitochondrion] => RIG-I:M (M:RIGI) [mitochondrion] (association; PMID 32626922)
- IKKs [mitochondrion] + TBK1 [mitochondrion] => IKK:TBK1 (TBK1 {phosphorylated}:IKKs {phosphorylated}) [mitochondrion] (association; PMID 25636800)
- STAT1 [epithelial cell] => STAT1 {phosphorylated at rs1} [epithelial cell] (catalysed by JAK1 {phosphorylated}; PMID 30936491)
- STAT1 {phosphorylated at rs1} [epithelial cell] + STAT2 {phosphorylated at rs1} [epithelial cell] => ISGF3 precursor (STAT1 {phosphorylated at rs1}:STAT2 {phosphorylated at rs1}) [epithelial cell] (association; PMID 30936491)
- ISGF3 precursor (STAT1 {phosphorylated at rs1}:STAT2 {phosphorylated at rs1}) [epithelial cell] + STAT3 [epithelial cell] => ISGF3 precursor (inhibited) (STAT1 {phosphorylated at rs1}:STAT2 {phosphorylated at rs1}:STAT3) [epithelial cell] (association; PMID 30936491)
- ISGF3 precursor (STAT1 {phosphorylated at rs1}:STAT2 {phosphorylated at rs1}) [epithelial cell] + IRF9 [epithelial cell] => ISGF3 (STAT1 {phosphorylated at rs1}:STAT2 {phosphorylated at rs1}:IRF9) [epithelial cell] (association; PMID 30936491)
- ISGF3 precursor (inhibited) (STAT1 {phosphorylated at rs1}:STAT2 {phosphorylated at rs1}:STAT3) [epithelial cell] => (degraded) (PMID 30936491)
- ISGF3 (STAT1 {phosphorylated at rs1}:STAT2 {phosphorylated at rs1}:IRF9) [epithelial cell] => ISGF3 (STAT1 {phosphorylated at rs1}:STAT2 {phosphorylated at rs1}:IRF9) [nucleus] (transport; PMID 30936491)
- IFN-sensitive response element gene [nucleus] => IFN-stimulated genes mRNA [nucleus] (transcription; requires ISGF3 (STAT1 {phosphorylated at rs1}:STAT2 {phosphorylated at rs1}:IRF9) [nucleus]; PMID 30936491)
- IFN-stimulated genes mRNA [nucleus] => IFN-stimulated genes mRNA [epithelial cell] (transport; PMID 30936491)
- IFN-stimulated genes mRNA [epithelial cell] => IFNs (IFN lambda (IFNL1:IFNL2:IFNL3:IFNL4):IFN beta (IFNB1:IL6):IFN alpha (IFNA1:IFNA2:IFNA4:IFNA5:IFNA6:IFNA7:IFNA8:IFNA10:IFNA14:IFNA16:IFNA17:IFNA21)) [epithelial cell] (translation; catalysed by 80S ribosome (ribosomal 40S subunit:ribosomal 60S subunit) [epithelial cell]; PMID 30936491)
- IFN-stimulated genes mRNA [epithelial cell] => antiviral proteins (IFI6:OAS1:OAS2:OAS3:RSAD2:IFIT1:IRF7:IRF1:EIF2AK2) [epithelial cell] (translation; catalysed by 80S ribosome (ribosomal 40S subunit:ribosomal 60S subunit) [epithelial cell]; PMID 30936491)
- IFNs (IFN lambda (IFNL1:IFNL2:IFNL3:IFNL4):IFN beta (IFNB1:IL6):IFN alpha (IFNA1:IFNA2:IFNA4:IFNA5:IFNA6:IFNA7:IFNA8:IFNA10:IFNA14:IFNA16:IFNA17:IFNA21)) [epithelial cell] => IFNs [extracellular region] (transport; PMID 30936491)
- IFNs [extracellular region] inhibits viral infection [extracellular region] (PMID 30936491)
- antiviral proteins (IFI6:OAS1:OAS2:OAS3:RSAD2:IFIT1:IRF7:IRF1:EIF2AK2) [epithelial cell] => antiviral proteins [extracellular region] (transport; PMID 30936491)
- antiviral proteins [extracellular region] inhibits viral infection [extracellular region] (PMID 30936491)
- STAT2 [epithelial cell] => STAT2 {phosphorylated at rs1} [epithelial cell] (catalysed by TYK2 {phosphorylated}; PMID 30936491)
- ribosomal 60S subunit [epithelial cell] + ribosomal 40S subunit [epithelial cell] => 80S ribosome (ribosomal 40S subunit:ribosomal 60S subunit) [epithelial cell] (association; PMID 32680882)
- 80S ribosome (ribosomal 40S subunit:ribosomal 60S subunit) [epithelial cell] + Nsp1 [epithelial cell] => 80S ribosome (inhibited) (Nsp1:80S ribosome (ribosomal 40S subunit:ribosomal 60S subunit)) [epithelial cell] (association; PMID 32680882)
- 80S ribosome (inhibited) (Nsp1:80S ribosome (ribosomal 40S subunit:ribosomal 60S subunit)) [epithelial cell] => (degraded) (PMID 32680882)
- ribosomal 40S subunit [epithelial cell] + Nsp1 [epithelial cell] => ribosomal 40S subunit (inhibited) (Nsp1:ribosomal 40S subunit) [epithelial cell] (association; PMID 32680882)
- ribosomal 40S subunit (inhibited) (Nsp1:ribosomal 40S subunit) [epithelial cell] => (degraded) (PMID 32680882)

Genes: TRIM25, MAVS, STAT1, STAT2, RIGI, STAT3, TBK1, IRF3, TYK2, JAK1, IFNLR1, IRF9, SOCS3, SOCS1, RNF135, MAPK11, MAPK12, MAPK13, MAPK14, NFKB2, NFKB1, IFNL1, IFNL2, IFNL3, IFNL4, IFNA1, IFNA2, IFNA4, IFNA5, IFNA6, IFNA7, IFNA8, IFNA10, IFNA14, IFNA16, IFNA17, IFNA21, IFNB1, IL6, IFI6, OAS1, OAS2, OAS3, RSAD2, IFIT1, IRF7, IRF1, EIF2AK2, IFIH1

Outcomes and processes: viral replication, viral infection